Menaquinone biosynthesis in Yersinia pestis bv. Antiqua (strain Nepal516)

Class: Quinol/quinone metabolism

Member: o-succinylbenzoate synthase, gene menC (YPN_2119), UniProt Q1CHT2, EC 4.2.1.113
  (1R,6R)-6-hydroxy-2-succinyl-cyclohexa-2,4-diene-1-carboxylate = 2-succinylbenzoate + H2O [RHEA:10196]
  Cofactors: a divalent metal cation
  Evidence for the pathway: by sequence model
Member: 2-succinyl-5-enolpyruvyl-6-hydroxy-3-cyclohexene-1-carboxylate synthase, gene menD (YPN_2122), UniProt Q1CHS9, EC 2.2.1.9
  isochorismate + 2-oxoglutarate + H(+) = 5-enolpyruvoyl-6-hydroxy-2-succinyl-cyclohex-3-ene-1-carboxylate + CO2 [RHEA:25593]
  Cofactors: Mg(2+), Mn(2+), thiamine diphosphate
  Evidence for the pathway: by sequence model
Member: 2-succinyl-6-hydroxy-2,4-cyclohexadiene-1-carboxylate synthase, gene menH (YPN_2121), UniProt Q1CHT0, EC 4.2.99.20
  5-enolpyruvoyl-6-hydroxy-2-succinyl-cyclohex-3-ene-1-carboxylate = (1R,6R)-6-hydroxy-2-succinyl-cyclohexa-2,4-diene-1-carboxylate + pyruvate [RHEA:25597]
  Function: Catalyzes a proton abstraction reaction that results in 2,5-elimination of pyruvate from 2-succinyl-5-enolpyruvyl-6-hydroxy-3-cyclohexene-1-carboxylate (SEPHCHC) and the formation of 2-succinyl-6-hydroxy-2,4-cyclohexadiene-1-carboxylate (SHCHC).
  Evidence for the pathway: by sequence model

Sub-pathway: menaquinol from 1,4-dihydroxy-2-naphthoate
Step 2 of 2: Ubiquinone/menaquinone biosynthesis C-methyltransferase UbiE, gene ubiE (YPN_0183), UniProt Q1CNB4, EC 2.1.1.163, 2.1.1.201
  a 2-demethylmenaquinol + S-adenosyl-L-methionine = a menaquinol + S-adenosyl-L-homocysteine + H(+) [RHEA:42640]
  a 2-methoxy-6-(all-trans-polyprenyl)benzene-1,4-diol + S-adenosyl-L-methionine = a 5-methoxy-2-methyl-3-(all-trans-polyprenyl)benzene-1,4-diol + S-adenosyl-L-homocysteine + H(+) [RHEA:28286]
  Evidence for the pathway: by sequence model
